Organism: Arabidopsis thaliana
Source: PlantGSEA

Genes (20):
GolS2, AT3G55940, DREB2A, ENH1, SK1, CORI3, AT4G36010, AT1G51090, HSFC1, G3Pp4, TMT2, GolS3, IGMT5, FMO GS-OX4, AT2G36220, TBL26, AT1G27200, LTI30, PUB19, AT2G45850

Increased basal expression in InsP 5-ptase plants compared to wild type and C2 (Table S2 PubmedID:18849493)

Set: PERERA_INSP-5-PTASE/WT_C2_UP
The phosphoinositide pathway and inositol-1,4,5-trisphosphate (InsP3) are implicated in plant responses to stress. To determine the downstream consequences of altered InsP3-mediated signaling, we generated transgenic Arabidopsis thaliana plants expressing the mammalian type I inositol polyphosphate 5-phosphatase (InsP 5-ptase), which specifically hydrolyzes soluble inositol phosphates and terminates the signal. Rapid transient Ca2+ responses to a cold or salt stimulus were reduced by ;30% in these transgenic plants. Drought stress studies revealed, surprisingly, that the InsP 5-ptase plants lost less water and exhibited increased drought tolerance. The onset of the drought stress was delayed in the transgenic plants, and abscisic acid (ABA) levels increased less than in the wild-type plants. Stomatal bioassays showed that transgenic guard cells were less responsive to the inhibition of opening by ABA but showed an increased sensitivity to ABA-induced closure. Transcript profiling revealed that the drought-inducible ABA-independent transcription factor DREB2A and a subset of DREB2A-regulated genes were basally upregulated in the InsP 5-ptase plants, suggesting that InsP3 is a negative regulator of these DREB2A-regulated genes. These results indicate that the drought tolerance of the InsP 5-ptase plants is mediated in part via a DREB2A-dependent pathway and that constitutive dampening of the InsP3 signal reveals unanticipated interconnections between signaling pathways.
Authors: Liming Lai and Xijin Ge
Collection: Literature
